Operon: rpiA
Species: Escherichia coli K-12 MG1655
Database: RegulonDB 14.5
Location: 3058666-3059325, reverse strand
Promoter sequences: the transcription start is the capital letter

Genes in order:
1. rpiA (b2914): ribose-5-phosphate isomerase A

Transcription units:
- rpiA, from promoter rpiAp, start -28 from rpiA, sequence gagttaaccacgcggcttgccaacggggtctgaatcgctttttttgtatataatgcgtgtGaaatttcataccacaggcga; ends at a mapped terminator. Weak evidence, PMID 8366047, 31964733.
